ACTR3B (Homo sapiens): relations recorded in Comparative Toxicogenomics Database
Pathway Commons computed the links between genes from records about chemicals. Many just mean that two genes share a chemical or a treatment in the cited papers.

ACTR3B is affected by 17beta-estradiol [PMID 31614463, 32145629]; 2,3,7,8-tetrachlorodibenzodioxine [PMID 20106945, 21632981, 34747641]; CGP 52608 [PMID 28238834]; aflatoxin B1 [PMID 28458013]; amiodarone [PMID 19774075]; benzo[a]pyrene [PMID 27901495]; bisphenol A [PMID 31601247]; cobalt dichloride [PMID 19320972]; copper(II) oxide [PMID 22077320]; copper(II) sulfate [PMID 19549813]; cyclosporin A [PMID 25562108]; ethyl methanesulfonate [PMID 23649840]; fulvestrant [PMID 31601247]; menadione [PMID 20044591]; methyl methanesulfonate [PMID 23649840]; tert-butyl hydroperoxide [PMID 15336504]; valproic acid [PMID 29154799].
ACTR3B is in a complex with RORA.